Candidate Homo sapiens genes, from OCR of the figure and alias matching: A1BG, CTLA4, SNHG6, FYN, LCK, CCR7, IL2RG, ABL1, TLR6, CCR2, GAPDH

Caption: Meta-MSEA use case study overview. To showcase the function and output of the web server, we utilized multiple human psoriasis GWAS and EWAS data and ran the multiple omics data workflow (Case 3 in Figure , Meta-MSEA). Firstly, we uploaded the psoriasis GWAS data, mapped the SNPs to genes using a combined skin and blood eQTL file, and filtered for LD > 0.7 to remove redundant SNPs in LD. Next, we uploaded our psoriasis EWAS association datasets and mapped the CpG sites to genes based on a 5 kb distance. Finally, we uploaded KEGG pathways with a psoriasis control set. Pathway enrichment results are produced, and each pathway's top genes, markers, and corresponding association values are displayed. Psoriasis-associated pathways are used as input into KDA as well as PharmOmics drug repositioning (using genes from significant pathways/modules). In the KDA, along with the Meta-MSEA input, we chose the blood GIANT network option and ran the KDA providing KD results and visualization (Figure ) and additionally utilized the network genes as an input into PharmOmics. Finally, two sets of drug repositioning results were produced using gene overlap-based drug repositioning in PharmOmics: one based on the genes of significant pathways from the Meta-MSEA results and the other based on the KDA subnetwork genes.
Paper: Mergeomics 2.0: a web server for multi-omics data integration to elucidate disease networks and predict therapeutics. Jessica Ding, et al. Nucleic Acids Res. 2021 Jul 2;49(W1):W375-W387. PMC8262738, F4
Pathway figure: Mergeomics 2.0: a web server for multi-omics data integration to elucidate disease networks and predict therapeutics
